RHEA:17165: galactose-1-phosphate thymidylyltransferase

Enzyme classification: EC 2.7.7.32, galactose-1-phosphate thymidylyltransferase
Equation: alpha-D-galactose 1-phosphate + dTTP + H(+) = dTDP-D-galactose + diphosphate
Participants:
- alpha-D-galactose 1-phosphate [α-D-galactose 1-phosphate(2−)]: CHEBI:58336; formula C6H11O9P, charge -2; SMILES O=P([O-])([O-])O[C@H]1O[C@H](CO)[C@H](O)[C@H](O)[C@H]1O
- dTTP [dTTP(4−)]: CHEBI:37568; formula C10H13N2O14P3, charge -4; SMILES Cc1cn([C@H]2C[C@H](O)[C@@H](COP(=O)([O-])OP(=O)([O-])OP(=O)([O-])[O-])O2)c(=O)[nH]c1=O
- H(+) [hydron]: CHEBI:15378; formula H, charge 1; SMILES [H+]
- dTDP-D-galactose [dTDP-D-galactose(2−)]: CHEBI:57275; formula C16H24N2O16P2, charge -2; SMILES Cc1cn([C@H]2C[C@H](O)[C@@H](COP(=O)([O-])OP(=O)([O-])OC3O[C@H](CO)[C@H](O)[C@H](O)[C@H]3O)O2)c(=O)[nH]c1=O
- diphosphate [diphosphate(3−)]: CHEBI:33019; formula HO7P2, charge -3; SMILES O=P([O-])([O-])OP(=O)([O-])O
Reaction SMILES (left to right): O=P([O-])([O-])O[C@H]1O[C@H](CO)[C@H](O)[C@H](O)[C@H]1O.CC1=CN([C@H]2C[C@H](O)[C@@H](COP(=O)([O-])OP(=O)([O-])OP(=O)([O-])[O-])O2)C(=O)NC1=O.[H+]>>CC1=CN([C@H]2C[C@H](O)[C@@H](COP(=O)([O-])OP(=O)([O-])OC3O[C@H](CO)[C@H](O)[C@H](O)[C@H]3O)O2)C(=O)NC1=O.O=P([O-])([O-])OP(=O)([O-])O
Status: approved, chemically balanced.
Gene Ontology function: GO:0047342 galactose-1-phosphate thymidylyltransferase activity
Cross-references: MetaCyc 2.7.7.32-RXN; KEGG R02329

Literature: PMID:14085355
